URAHP (Homo sapiens): relations recorded in Comparative Toxicogenomics Database

URAHP is affected by N,N-diethyl-m-toluamide [PMID 28991164]; benzo[a]pyrene [PMID 27901495, 32234424]; fipronil [PMID 28991164].